Transport systems of one family in the Transporter Classification Database (Holins).

Substrates: protein polypeptide chain
Protein: WP_188876894.1

Substrates: protein polypeptide chain
Protein: WP_220272965.1

Protein: MDP8228084.1

Protein: MBN8593514.1

Protein: WP_340605405.1

The entry described above is Family 1.E.73 (TC 1.E.73).